Organism: Desulfovibrio salexigens DSM 2638
Source: RegPrecise 3
Regulator type: Transcription factor
Regulation mode: repressor
Size: 2 genes in 1 operons
Method: comparative genomics reconstruction; positions are relative to the first gene's start codon

Regulated operons:
Operon nikL-nikK
  Site: GTACCAC-(13)-GTGACAC at -71 (score 6.7)
  nikL (Desal_1884): Additional component NikL of nickel ECF transporter
  nikK (Desal_1883): Additional periplasmic component NikK of nickel ECF transporter

Regulon: NikR regulon
Biological process: Nickel homeostasis
Effector: Nickel ion, (Ni2+)
Regulator family: NikR
Regulator locus tag: Desal_2992
Regulog: NikR - Desulfovibrionales
